Butyric Acid (part 2 of 2)
Homo sapiens, Comparative Toxicogenomics Database, MeSH D020148

- Butyric Acid results in increased apoptotic process, in Lymph Nodes, Cell Line, Tumor (PMID 11964082)
- Butyric Acid results in increased apoptotic process, in Colon, Cell Line, Tumor (PMID 11964082)
- Butyric Acid results in increased apoptotic process, in U937 Cells (PMID 9344607)
- Butyric Acid results in increased apoptotic process, in Bone Marrow Cells, Cell Line, Tumor (PMID 19435910)
- Butyric Acid results in increased apoptotic process, in Blood, Cell Line, Tumor (PMID 19435910)
- Butyric Acid results in increased apoptotic process, in HCT116 Cells (PMID 26784903, 27830268)
- Butyric Acid results in increased apoptotic process, in HT29 Cells (PMID 26784903)
- [Colforsin co-treated with Theophylline] affects the reaction [Butyric Acid results in increased apoptotic process], in U937 Cells (PMID 9344607)
- Butyric Acid affects ATP metabolic process, in HCT116 Cells (PMID 39241941)
- [Butyric Acid affects ATP metabolic process] which results in decreased abundance of Adenosine Triphosphate, in HCT116 Cells (PMID 39241941)
- SIRT4 protein affects the reaction [[Butyric Acid affects ATP metabolic process] which results in decreased abundance of Adenosine Triphosphate], in HCT116 Cells (PMID 39241941)
- Acetylcysteine inhibits the reaction [Butyric Acid results in increased autophagosome assembly], in Liver, Cell Line, Tumor (PMID 28600122)
- Butyric Acid results in increased autophagosome assembly, in Liver, Cell Line, Tumor (PMID 28600122)
- 3-methyladenine inhibits the reaction [Butyric Acid results in increased autophagy], in HCT116 Cells (PMID 26784903)
- 3-methyladenine inhibits the reaction [Butyric Acid results in increased autophagy], in HT29 Cells (PMID 26784903)
- Butyric Acid results in increased autophagy, in HCT116 Cells (PMID 26784903)
- Butyric Acid results in increased autophagy, in HT29 Cells (PMID 26784903)
- Chloroquine inhibits the reaction [Butyric Acid results in increased autophagy], in HCT116 Cells (PMID 26784903)
- Chloroquine inhibits the reaction [Butyric Acid results in increased autophagy], in HT29 Cells (PMID 26784903)
- [Butyric Acid co-treated with Resveratrol] results in increased beta-galactosidase activity, in Neuroglia, Cell Line, Tumor (PMID 25070040)
- Butyric Acid promotes the reaction [Quercetin results in increased beta-galactosidase activity], in Neuroglia, Cell Line, Tumor (PMID 25070040)
- Butyric Acid results in increased beta-galactosidase activity, in Neuroglia, Cell Line, Tumor (PMID 25070040)
- Butyric Acid results in decreased cell cycle, in Pancreas, Cell Line, Tumor (PMID 16201853)
- [NGF protein co-treated with Bucladesine co-treated with Butyric Acid co-treated with Gangliosides] results in increased cell death, in Neural Crest, Cell Line, Tumor (PMID 8832632)
- sabeluzole inhibits the reaction [[NGF protein co-treated with Bucladesine co-treated with Butyric Acid co-treated with Gangliosides] results in increased cell death], in Neural Crest, Cell Line, Tumor (PMID 8832632)
- Butyric Acid results in increased cell differentiation, in Caco-2 Cells (PMID 10833422)
- Butyric Acid results in increased cell differentiation, in U937 Cells (PMID 9344607)
- Butyric Acid results in increased cell differentiation, in HT29 Cells (PMID 30439556)
- ciglitazone promotes the reaction [Butyric Acid results in increased cell differentiation], in Caco-2 Cells (PMID 10833422)
- 1'-acetoxychavicol acetate promotes the reaction [Butyric Acid results in decreased cell population proliferation], in Hep G2 Cells (PMID 24480522)
- [Butyric Acid co-treated with 1'-acetoxychavicol acetate] results in decreased cell population proliferation, in HT29 Cells (PMID 24480522)
- Butyric Acid promotes the reaction [1'-acetoxychavicol acetate results in decreased cell population proliferation], in Hep G2 Cells (PMID 24480522)
- Butyric Acid promotes the reaction [(+)-JQ1 compound results in decreased cell population proliferation], in Blood, Cell Line, Tumor (PMID 24403256)
- Butyric Acid promotes the reaction [Quercetin results in decreased cell population proliferation], in Neuroglia, Cell Line, Tumor (PMID 25070040)
- Butyric Acid promotes the reaction [Resveratrol results in decreased cell population proliferation], in Neuroglia, Cell Line, Tumor (PMID 25070040)
- Butyric Acid results in decreased cell population proliferation, in Hep G2 Cells (PMID 24480522)
- Butyric Acid results in decreased cell population proliferation, in Bone Marrow Cells, Cell Line, Tumor (PMID 19435910)
- Butyric Acid results in decreased cell population proliferation, in Blood, Cell Line, Tumor (PMID 19435910)
- Butyric Acid results in decreased cell population proliferation, in Neuroglia, Cell Line, Tumor (PMID 25070040)
- Butyric Acid results in decreased cell population proliferation, in HCT116 Cells (PMID 39241941)
- CAT protein inhibits the reaction [1'-acetoxychavicol acetate promotes the reaction [Butyric Acid results in decreased cell population proliferation]], in Hep G2 Cells (PMID 24480522)
- CAT protein inhibits the reaction [Butyric Acid promotes the reaction [1'-acetoxychavicol acetate results in decreased cell population proliferation]], in Hep G2 Cells (PMID 24480522)
- SIRT4 protein affects the reaction [Butyric Acid results in decreased cell population proliferation], in HCT116 Cells (PMID 39241941)
- Butyric Acid affects cellular calcium ion homeostasis, in Neurons, Cell Line, Tumor (PMID 34748853)
- [Butyric Acid affects cellular calcium ion homeostasis] which results in increased abundance of Calcium, in Neurons, Cell Line, Tumor (PMID 34748853)
- Butyric Acid affects the reaction [[lipopolysaccharide, Escherichia coli O111 B4 co-treated with IFNG protein] results in increased cellular metabolic process], in THP-1 Cells (PMID 33130239)
- Butyric Acid inhibits the reaction [Oxalic Acid results in decreased cellular metabolic process], in Kidney, Cell Line (PMID 37414240)
- Butyric Acid results in decreased cellular metabolic process, in HCT116 Cells (PMID 26784903, 39241941)
- Butyric Acid results in decreased cellular metabolic process, in HT29 Cells (PMID 26784903)
- Butyric Acid results in decreased cellular metabolic process, in Neurons, Cell Line, Tumor (PMID 34748853)
- Butyric Acid results in increased cellular metabolic process, in THP-1 Cells (PMID 33130239)
- Butyric Acid results in increased cellular metabolic process, in Epithelial Cells, Cell Line, Transformed (PMID 39241941)
- [Gallic Acid co-treated with Butyric Acid co-treated with verbascose] results in increased cellular metabolic process, in THP-1 Cells (PMID 33130239)
- SIRT4 protein affects the reaction [Butyric Acid results in decreased cellular metabolic process], in HCT116 Cells (PMID 39241941)
- [Sulfaphenazole co-treated with Butyric Acid] inhibits the reaction [Oxalic Acid results in decreased cellular metabolic process], in Kidney, Cell Line (PMID 37414240)
- 1'-acetoxychavicol acetate promotes the reaction [Butyric Acid results in increased cellular response to DNA damage stimulus], in Hep G2 Cells (PMID 24480522)
- Butyric Acid promotes the reaction [1'-acetoxychavicol acetate results in increased cellular response to DNA damage stimulus], in Hep G2 Cells (PMID 24480522)
- Butyric Acid results in increased cellular response to DNA damage stimulus, in Hep G2 Cells (PMID 24480522)
- [Butyric Acid co-treated with Sulfaphenazole] inhibits the reaction [[Oxalic Acid results in increased detection of oxidative stress] which results in increased abundance of Malondialdehyde], in Kidney, Cell Line (PMID 37414240)
- Butyric Acid promotes the reaction [Benzo(a)pyrene results in increased DNA double-strand break processing], in Hep G2 Cells (PMID 36399157)
- Butyric Acid affects glucose import, in HCT116 Cells (PMID 39241941)
- [Butyric Acid affects glucose import] which results in decreased uptake of Glucose, in HCT116 Cells (PMID 39241941)
- SIRT4 protein affects the reaction [[Butyric Acid affects glucose import] which results in decreased uptake of Glucose], in HCT116 Cells (PMID 39241941)
- [Benzo(a)pyrene co-treated with Butyric Acid] results in increased glucuronosyltransferase activity, in HCT116 Cells (PMID 30439556)
- [Benzo(a)pyrene co-treated with Butyric Acid] results in increased glucuronosyltransferase activity, in HT29 Cells (PMID 30439556)
- Benzo(a)pyrene promotes the reaction [Butyric Acid results in increased glucuronosyltransferase activity], in Caco-2 Cells (PMID 30439556)
- Butyric Acid promotes the reaction [Benzo(a)pyrene results in increased glucuronosyltransferase activity], in Caco-2 Cells (PMID 30439556)
- Butyric Acid results in increased glucuronosyltransferase activity, in HT29 Cells (PMID 30439556)
- Butyric Acid results in increased glucuronosyltransferase activity, in HCT116 Cells (PMID 30439556)
- Butyric Acid results in increased glucuronosyltransferase activity, in Caco-2 Cells (PMID 30439556)
- [Butyric Acid co-treated with Sulfaphenazole] inhibits the reaction [Oxalic Acid results in decreased glutathione peroxidase activity], in Kidney, Cell Line (PMID 37414240)
- Butyric Acid results in decreased histone deacetylase activity, in Spleen, Cell Line (PMID 33770205)
- Butyric Acid results in increased histone H3 acetylation, in A549 Cells (PMID 34784199)
- Butyric Acid results in increased histone H3-K14 acetylation, in HCT116 Cells (PMID 27830268)
- Butyric Acid results in increased histone H3-K9 acetylation, in Bone and Bones, Cell Line, Tumor (PMID 21972037)
- Butyric Acid results in increased histone H4-K16 acetylation, in HCT116 Cells (PMID 27830268)
- Butyric Acid affects lactate dehydrogenase activity, in THP-1 Cells (PMID 33130239)
- Butyric Acid promotes the reaction [[lipopolysaccharide, Escherichia coli O111 B4 co-treated with IFNG protein] results in increased lactate dehydrogenase activity], in THP-1 Cells (PMID 33130239)
- [Gallic Acid co-treated with Butyric Acid co-treated with verbascose] promotes the reaction [[lipopolysaccharide, Escherichia coli O111 B4 co-treated with IFNG protein] results in increased lactate dehydrogenase activity], in THP-1 Cells (PMID 33130239)
- [Gallic Acid co-treated with Butyric Acid co-treated with verbascose] results in increased lactate dehydrogenase activity, in THP-1 Cells (PMID 33130239)
- Butyric Acid affects lactate metabolic process, in HCT116 Cells (PMID 39241941)
- [Butyric Acid affects lactate metabolic process] which results in decreased abundance of Lactic Acid, in HCT116 Cells (PMID 39241941)
- SIRT4 protein affects the reaction [[Butyric Acid affects lactate metabolic process] which results in decreased abundance of Lactic Acid], in HCT116 Cells (PMID 39241941)
- [Benzo(a)pyrene co-treated with Butyric Acid] results in increased N-acetyltransferase activity, in HT29 Cells (PMID 30439556)
- [Benzo(a)pyrene co-treated with Butyric Acid] results in increased N-acetyltransferase activity, in HCT116 Cells (PMID 30439556)
- Butyric Acid results in increased N-acetyltransferase activity, in HT29 Cells (PMID 30439556)
- 1'-acetoxychavicol acetate promotes the reaction [Butyric Acid results in increased NADPH dehydrogenase (quinone) activity], in Hep G2 Cells (PMID 24480522)
- Butyric Acid promotes the reaction [1'-acetoxychavicol acetate results in increased NADPH dehydrogenase (quinone) activity], in Hep G2 Cells (PMID 24480522)
- Butyric Acid results in increased NADPH dehydrogenase (quinone) activity, in Hep G2 Cells (PMID 24480522)
- Butyric Acid promotes the reaction [erastin results in increased negative regulation of glutathione biosynthetic process], in Lung (PMID 37341073)
- Butyric Acid inhibits the reaction [[[lipopolysaccharide, Escherichia coli O111 B4 co-treated with IFNG protein] affects nitrogen compound metabolic process] which results in increased secretion of Nitrites], in THP-1 Cells (PMID 33130239)
- [Gallic Acid co-treated with Butyric Acid co-treated with verbascose] inhibits the reaction [[[lipopolysaccharide, Escherichia coli O111 B4 co-treated with IFNG protein] affects nitrogen compound metabolic process] which results in increased secretion of Nitrites], in THP-1 Cells (PMID 33130239)
- Butyric Acid results in decreased oligodendrocyte differentiation, in Oligodendroglia, Cells, Cultured (PMID 22927334)
- ATF3 protein promotes the reaction [[Butyric Acid co-treated with erastin] results in increased positive regulation of apoptotic process], in A549 Cells (PMID 37341073)
- [Butyric Acid co-treated with erastin] results in increased positive regulation of apoptotic process, in A549 Cells, Lung, Epithelial Cells, Cell Line, Tumor (PMID 37341073)
- BMI1 protein inhibits the reaction [Butyric Acid results in increased positive regulation of erythrocyte differentiation], in K562 Cells (PMID 24571310)
- [Butyric Acid results in increased expression of MS4A3 protein] which results in increased positive regulation of erythrocyte differentiation, in K562 Cells (PMID 34581912)
- Butyric Acid results in increased positive regulation of erythrocyte differentiation, in K562 Cells (PMID 24571310, 34581912)
- Butyric Acid promotes the reaction [erastin results in increased positive regulation of ferroptosis], in Lung (PMID 37341073)
- Butyric Acid promotes the reaction [erastin results in increased positive regulation of ferroptosis], in A549 Cells, Lung, Epithelial Cells, Cell Line, Tumor (PMID 37341073)
- ATF3 protein promotes the reaction [[Butyric Acid co-treated with erastin] results in increased positive regulation of lipid catabolic process], in A549 Cells, Lung, Epithelial Cells, Cell Line, Tumor (PMID 37341073)
- [Butyric Acid co-treated with erastin] results in increased positive regulation of lipid catabolic process, in A549 Cells, Lung, Epithelial Cells, Cell Line, Tumor (PMID 37341073)
- Butyric Acid promotes the reaction [erastin results in increased positive regulation of lipid catabolic process], in A549 Cells, Lung, Epithelial Cells, Cell Line, Tumor (PMID 37341073)
- Butyric Acid promotes the reaction [erastin results in increased positive regulation of lipid catabolic process], in Lung (PMID 37341073)
- ATF3 protein promotes the reaction [[Butyric Acid co-treated with erastin] results in increased positive regulation of reactive oxygen species biosynthetic process], in A549 Cells, Lung, Epithelial Cells, Cell Line, Tumor (PMID 37341073)
- [Butyric Acid co-treated with erastin] results in increased positive regulation of reactive oxygen species biosynthetic process, in A549 Cells, Lung, Epithelial Cells, Cell Line, Tumor (PMID 37341073)
- Butyric Acid promotes the reaction [erastin results in increased positive regulation of reactive oxygen species biosynthetic process], in A549 Cells, Lung, Epithelial Cells, Cell Line, Tumor (PMID 37341073)
- Butyric Acid results in decreased protein O-linked glycosylation, in Erythroblasts, Cell Line, Tumor (PMID 27231347)
- Acetylcysteine inhibits the reaction [Butyric Acid results in increased reactive oxygen species biosynthetic process], in Liver, Cell Line, Tumor (PMID 28600122)
- [Butyric Acid co-treated with Resveratrol] results in increased reactive oxygen species biosynthetic process, in Neuroglia, Cell Line, Tumor (PMID 25070040)
- Butyric Acid results in increased reactive oxygen species biosynthetic process, in Liver, Cell Line, Tumor (PMID 28600122)
- 1'-acetoxychavicol acetate promotes the reaction [Butyric Acid results in increased reactive oxygen species metabolic process], in Hep G2 Cells (PMID 24480522)
- Butyric Acid affects reactive oxygen species metabolic process, in Neurons, Cell Line, Tumor (PMID 34748853)
- [Butyric Acid affects reactive oxygen species metabolic process] which results in decreased abundance of Reactive Oxygen Species, in Neurons, Cell Line, Tumor (PMID 34748853)
- [Butyric Acid co-treated with IFNG protein] affects reactive oxygen species metabolic process, in Caco-2 Cells (PMID 33130239)
- [[Butyric Acid co-treated with IFNG protein] affects reactive oxygen species metabolic process] which results in increased abundance of Reactive Oxygen Species, in Caco-2 Cells (PMID 33130239)
- Butyric Acid inhibits the reaction [[Oxalic Acid affects reactive oxygen species metabolic process] which results in increased abundance of Reactive Oxygen Species], in Kidney, Cell Line (PMID 37414240)
- Butyric Acid promotes the reaction [1'-acetoxychavicol acetate results in increased reactive oxygen species metabolic process], in Hep G2 Cells (PMID 24480522)
- Butyric Acid results in increased reactive oxygen species metabolic process, in Hep G2 Cells (PMID 24480522)
- [Gallic Acid co-treated with Butyric Acid co-treated with verbascose co-treated with IFNG protein] affects reactive oxygen species metabolic process, in Caco-2 Cells (PMID 33130239)
- [[Gallic Acid co-treated with Butyric Acid co-treated with verbascose co-treated with IFNG protein] affects reactive oxygen species metabolic process] which results in increased abundance of Reactive Oxygen Species, in Caco-2 Cells (PMID 33130239)
- [1'-acetoxychavicol acetate co-treated with Butyric Acid] affects regulation of cAMP-dependent protein kinase activity, in Hep G2 Cells (PMID 24480522)
- CAT protein affects the reaction [[1'-acetoxychavicol acetate co-treated with Butyric Acid] affects regulation of cAMP-dependent protein kinase activity], in Hep G2 Cells (PMID 24480522)
- [Butyric Acid results in increased serotonin secretion] which results in increased secretion of Serotonin, in Pancreas, Cell Line, Tumor (PMID 36539404)
- [APOE protein alternative form affects short-chain fatty acid metabolic process] which results in increased abundance of Butyric Acid, in Brain (PMID 31622728)
- [decabromodiphenyl ethane affects short-chain fatty acid metabolic process] which affects the abundance of Butyric Acid, in Colon (PMID 35961412)
- [Butyric Acid co-treated with Sulfaphenazole] inhibits the reaction [Oxalic Acid results in decreased superoxide dismutase activity], in Kidney, Cell Line (PMID 37414240)
